Reaction: Dolichyl phosphate D mannose (MNXM733603) [side 1] = Dolichyl phosphate D mannose (MNXM733603) [side 2]
Mass and charge balanced. Transport between compartments.

The same reaction in each source database:
- BiGG: Dolichyl phosphate D mannose C21H38O9P [endoplasmic reticulum] = Dolichyl phosphate D mannose C21H38O9P [cytosol]

Names: Dolichol-phosphate mannose flippase (CHO)

Source identifiers: BiGG DOLMANP_ter
MetaNetX MNXR97711
